acetate and ATP formation from acetyl-CoA II

Organisms with evidence: Entamoeba histolytica, Giardia intestinalis, Haloarcula marismortui, Halococcus saccharolyticus, Haloferax volcanii, Halorubrum saccharovorum, Pyrococcus furiosus, Selenomonas ruminantium
Source: MetaCyc

Reaction steps:
1. phosphate + acetyl-CoA + ADP <=> coenzyme A + acetate + ATP (EC 6.2.1.13; ACETATE--COA-LIGASE-ADP-FORMING-RXN)
   enzyme: acetate-CoA ligase (ADP-forming) [Pyrococcus furiosus], encoded by acdA (PF1540) + acdB (PF1787)

Genes (2): acdA, acdB

Identifier: PWY-5535
Synonyms: acetic acid formation from acetyl-CoA II
Pathway class: Fermentation to Acetate
Expected taxonomic range: Fornicata; Amoebozoa; Opisthokonta; Bacteria; Archaea
References: PMID 681067, 11409546, 15556705, 21941, 9119024, 8830684, 8257282, 3141385, 13076, 15326192, 8557109, 8885873, 3090435, 9501211, 421954

Summary:
General Background

Acetate production from acetyl-CoA can occur via several distinct pathways, which are found in different organisms.

Many eubacteria produce acetate from acetyl CoA via a two-step pathway in which acetyl phosphate occurs as an intermediate (see acetate formation from acetyl-CoA I) [PMID 21941]. The second reaction, catalyzed by acetate kinase, results in the generation of ATP from ADP.

In archea [PMID 8830684], some eubacteria (such as Selenomonas ruminantium [Michel90]), and amitochondriate protists (such as Entamoeba histolytica [PMID 13076] and Giardia intestinalis [PMID 8557109]) acetate is produced from acetyl CoA in a single step via the enzyme acetate-CoA ligase (ADP-forming). In this process, the formation of acetate from acetyl CoA concomitantly produces ATP from ADP (see acetate formation from acetyl-CoA II).

A third pathway ( acetate formation from acetyl-CoA III (succinate)) is found in a diverse group of organisms, which includes the hydrogenosome-containing trichomonads (such as Tritrichomonas suis and Trichomonas vaginalis [PMID 3090435]), some anaerobic fungi (such as Neocallimastix sp. LM-2[PMID 8257282]), the parasitic helminth Fasciola hepatica [PMID 681067, 421954, 8885873] and the trypanosomatides [PMID 9501211, 15326192]. Theser organisms produce acetate from acetyl CoA by acetyl:succinate CoA-transferase (ASCT), an enzyme that transfers the CoA group from acetyl-CoA to succinate, producing succinyl-CoA. succinyl-CoA is restored to succinate by succinyl-CoA synthetase, a TCA cycle enzyme that generates ATP from ADP.

About This Pathway

The thermophilic archaeon Pyrococcus furiosus is a strict anaerobe, capable of utilizing pyruvate, sugars and complex organic compounds as carbon and energy sources. When sulfur is available, the organism uses it as an electron acceptor for anaerobic respiration. When sulfur is not available, it can grow by fermentation of peptides, carbohydrates, and pyruvate.

Pyrococcus furiosus employs a modified glycolytic pathway for the catabolism of sugars, as shown in the pathway glycolysis V (Pyrococcus) [PMID 8830684, 9119024]. acetyl-CoA is converted to acetate in a single step, catalyzed by the enzyme acetate-CoA ligase (ADP-forming). In most other organisms, this conversion is catalyzed in two steps, via acetyl phosphate.

The same pathway has also been described in halophilic archaea, including Haloarcula marismortui [PMID 15556705], Halococcus saccharolyticus, Haloferax volcanii and Halorubrum saccharovorum [PMID 11409546]. When these organisms grow on glucose they form acetate in a reaction catalyzed by acetate-CoA ligase (ADP-forming). The acetate is excreted into the medium. In stationary phase the cells consume the excreted acetate, in a pathway that involves its conversion back to acetyl-CoA. This reverse reaction is not catalyzed by acetate-CoA ligase (ADP-forming), but by acetyl-CoA synthetase (AMP-forming) (see acetate conversion to acetyl-CoA) [PMID 11409546].

Similar pathways from pyruvate to acetate have also been described in the eukaryotic human parasite Entamoeba histolytica [PMID 13076], and in the eubacterium Selenomonas ruminantium [PMID 3141385].
